sodium molybdate(VI)
Sus scrofa, Comparative Toxicogenomics Database, MeSH C024687

Interactions in context:
- [sodium molybdate(VI) results in increased abundance of Molybdenum] which results in increased phosphorylation of AKT1 protein (PMID 39486568)
- [sodium molybdate(VI) results in increased abundance of Molybdenum] which results in decreased expression of HBEGF protein (PMID 39486568)
- [sodium molybdate(VI) results in increased abundance of Molybdenum] which results in decreased expression of ITGB3 protein (PMID 39486568)
- [sodium molybdate(VI) results in increased abundance of Molybdenum] which results in decreased expression of LIF protein (PMID 39486568)
- [sodium molybdate(VI) results in increased abundance of Molybdenum] which results in increased expression of MMP2 protein (PMID 39486568)
- [sodium molybdate(VI) results in increased abundance of Molybdenum] which affects the expression of MMP9 protein (PMID 39486568)
- [sodium molybdate(VI) results in increased abundance of Molybdenum] which results in increased phosphorylation of SMAD2 protein (PMID 39486568)
- [sodium molybdate(VI) results in increased abundance of Molybdenum] which affects the phosphorylation of SMAD3 protein (PMID 39486568)
- [sodium molybdate(VI) results in increased abundance of Molybdenum] which affects the expression of TGFB1 protein (PMID 39486568)
- [sodium molybdate(VI) results in increased abundance of Molybdenum] which results in increased expression of TIMP1 protein (PMID 39486568)
- [sodium molybdate(VI) results in increased abundance of Molybdenum] which results in decreased expression of TIMP2 protein (PMID 39486568)
- [sodium molybdate(VI) results in increased abundance of Molybdenum] which results in decreased expression of VEGFA protein (PMID 39486568)

Effects on cell and tissue processes:
- [sodium molybdate(VI) results in increased abundance of Molybdenum] which results in decreased apoptotic chromosome condensation, in Endometrium, Epithelial Cells, Cells, Cultured (PMID 39486568)
- [sodium molybdate(VI) results in increased abundance of Molybdenum] which results in decreased cell population proliferation, in Endometrium, Epithelial Cells, Cells, Cultured (PMID 39486568)
- [sodium molybdate(VI) results in increased abundance of Molybdenum] which affects cellular calcium ion homeostasis, in Endometrium, Epithelial Cells, Cells, Cultured, Intracellular Space (PMID 39486568)
- [[sodium molybdate(VI) results in increased abundance of Molybdenum] which affects cellular calcium ion homeostasis] which affects the abundance of Calcium, in Endometrium, Epithelial Cells, Cells, Cultured, Intracellular Space (PMID 39486568)
- [[sodium molybdate(VI) results in increased abundance of Molybdenum] which affects mitotic cell cycle process] which results in increased G0 to G1 transition, in Endometrium, Epithelial Cells, Cells, Cultured (PMID 39486568)
- [[sodium molybdate(VI) results in increased abundance of Molybdenum] which affects mitotic cell cycle process] which results in increased G2/M transition of mitotic cell cycle, in Endometrium, Epithelial Cells, Cells, Cultured (PMID 39486568)
- [[sodium molybdate(VI) results in increased abundance of Molybdenum] which affects regulation of mitochondrial membrane potential] which results in increased mitochondrial depolarization, in Endometrium, Epithelial Cells, Cells, Cultured, Mitochondria (PMID 39486568)
- [sodium molybdate(VI) results in increased abundance of Molybdenum] which results in increased mitochondrial depolarization, in Endometrium, Epithelial Cells, Cells, Cultured, Mitochondria (PMID 39486568)
- [sodium molybdate(VI) results in increased abundance of Molybdenum] which affects mitotic cell cycle process, in Endometrium, Epithelial Cells, Cells, Cultured (PMID 39486568)
- [[sodium molybdate(VI) results in increased abundance of Molybdenum] which affects mitotic cell cycle process] which results in decreased mitotic S phase, in Endometrium, Epithelial Cells, Cells, Cultured (PMID 39486568)
- [sodium molybdate(VI) results in increased abundance of Molybdenum] which affects regulation of mitochondrial membrane potential, in Endometrium, Epithelial Cells, Cells, Cultured, Mitochondria (PMID 39486568)
